Automatic matches of the figure's words to Homo sapiens gene names (unchecked): HMOX1, BLVRA, PRRT2, PRKCA, PRKCB, PRKCD, PRKCE, PRKCG, PRKCH, PRKCI, PRKCQ, PRKCZ, PRKD3, MAPK1, MAPK3, MAPK11, MAPK12, MAPK13, MAPK14, MAPK8, MAPK9, MAPK10, NOS1, NOS2, NOS3, CRK, AIMP2, GRAP2, AHSA1, POLDIP2, PRKG1

Caption: Scheme depicting the mechanism of HO-1 and its metabolites against EqHV-8 infection. EqHV-8 infection decreases endogenous HO-1 expression, and EqHV-8 infection efficiency is negatively correlated with HO-1 expression. Three metabolites, namely, BV, CO, and iron, are produced by HO-1 degradation. BV, not CO or iron, suppresses EqHV-8 replication by reducing ROS production by activating the PKCβ and ERK1/ERK2 signaling pathways. Subsequently, BV is converted into BR by the BVR enzyme. BR induces NO generation to reduce EqHV-8 infection through the activation of the NO-dependent cGMP/PKG signaling pathway
Paper: Heme oxygenase-1 is an equid alphaherpesvirus 8 replication restriction host protein and suppresses viral replication via the PKCβ/ERK1/ERK2 and NO/cGMP/PKG pathway. Tongtong Wang, et al. Microbiol Spectr. 2024 Apr;12(4). PMC10986571, F14
Pathway figure: Scheme depicting the mechanism of HO-1 and its metabolites against EqHV-8 infection
